Pathway figure: Wnt signaling and senescence: a tug of war in early neoplasia?
Paper: Wnt signaling and senescence: a tug of war in early neoplasia?. Peter D. Adams, et al. Cancer Biol Ther. ;7(11):1706-1711. PMC2783518, F1
Text mining of the figure suggests these Homo sapiens genes: CTNNB1, MITF, LRP6, LRP5
Text mining of the figure suggests these Mus musculus genes: Gsk3a, Ctnnb1, di, Mitf, Myc, Lrp6, Lrp5

Caption: Canonical Wnt ligands bind to their cognate transmembrane receptors, comprised of a Frizzled family member and the LRP5/6 co-receptor. Signaling through Dishevelled inhibits GSK3-mediated phosphorylation of b-catenin. Phosphorylation is promoted by two associated proteins, APC and axin. Phosphorylated b-catenin is targeted for degradation. Thus, Wnt ligands act to stabilize the cytoplasmic pool of b-catenin. B-catenin translocates to the cell nucleus where it binds to the TCF family of DNA-binding proteins. This complex activates transcription of genes, including proliferation-promoting genes such as c-jun, cyclin D1 and c-myc. Aqua: activators, red: inhibitors.
